Reaction: D-ornithine (MNXM1148) [side 1] = D-ornithine (MNXM1148) [side 2]
Mass and charge balanced. Transport between compartments.
Compounds:
- D-ornithine (MNXM1148; chebi:57668), C5H13N2O2, charge 1, SMILES [NH3+]CCC[C@@H]([NH3+])C(=O)[O-]

The same reaction in each source database:
- BiGG: D-Ornithine [periplasm] = D-Ornithine [extracellular]
- BiGG: D-Ornithine [model boundary] = D-Ornithine [extracellular]
- BiGG: D-Ornithine [peroxisome] = D-Ornithine [cytosol]
- BiGG: D-Ornithine [extracellular] = D-Ornithine [cytosol]
- VMH: D-ornithinium(1+) [cytosol] => D-ornithinium(1+) [peroxisome]
- VMH: D-ornithinium(1+) [cytosol] => D-ornithinium(1+) [extracellular]

Names: D ornithine transport via diffusion extracellular to periplasm; Exchange of Ornithine; HMR 9179; HMR 9180

Source identifiers: BiGG DORNtex, BiGG EX_orn__D_e, BiGG HMR_9179, BiGG HMR_9180, VMH HMR_9179, VMH HMR_9180
MetaNetX MNXR156005
